MNXR145400: L-amino acid ligase (Ser-Ser)

Reaction: ATP (MNXM3) + 2 L-serine (MNXM737787) = ADP (MNXM40333) + Ser-Ser (MNXM732579) + phosphate (MNXM9)
Not balanced or not checked.
Compounds:
- ATP (MNXM3; chebi:30616), C10H12N5O13P3, charge -4, SMILES NC1=NC=NC2=C1N=CN2[C@@H]1O[C@H](COP(=O)([O-])OP(=O)([O-])OP(=O)([O-])[O-])[C@@H](O)[C@H]1O
- L-serine (MNXM737787; chebi:33384), C3H7NO3, charge 0, SMILES [NH3+][C@@H](CO)C(=O)[O-]
- ADP (MNXM40333; chebi:456216), C10H12N5O10P2, charge -3, SMILES NC1=NC=NC2=C1N=CN2[C@@H]1O[C@H](COP(=O)([O-])OP(=O)([O-])[O-])[C@@H](O)[C@H]1O
- Ser-Ser (MNXM732579; seedM:cpd15630)
- phosphate (MNXM9; chebi:43474), HO4P, charge -2, SMILES [H]OP(=O)([O-])[O-]

The same reaction in each source database:
- ModelSEED rxn09937 (L-amino acid ligase (Ser-Ser); LAAL8): ATP + 2 L-Serine = ADP + Phosphate + H+ + Ser-Ser
